PaoABC aldehyde oxidoreductase, 2Fe-2S subunit (paoA, b0286, UniProt P77165)

Organism: Escherichia coli K-12 MG1655
EC: 1.2.99.6

Metabolites:
Hydrogen ion; Hypoxanthine; NAD; NADH; Uric acid; Water; Xanthine